Candidate Homo sapiens genes, from OCR of the figure and alias matching: ZNF43, AN, SMYD4, AMOT, ZNF14, MON2, IMPACT, POGK, LRAT, RIT2, ABI2, OGN, DGKH, KRAS, INMT, UST, GRP, PUM2, MCAT, GAN, SHANK2, ZNF250, STEAP2, TAGLN, RARB, ANKRD29, PCDHB3, UTRN, RYBP, CTNNA2, NOTO, MMD, PTPRG, LRCH2

Caption: Protein-protein interaction network of predicted target genes of hsa-miR-1. The network indicates that the pathways with those genes, including the cell adhesion pathway associated with tumor invasion, were enriched in the interaction network of target genes of hsa-miR-1. hsa, human; miR, microRNA.
Paper: Identification and verification of differentially expressed microRNAs and their target genes for the diagnosis of esophageal cancer. Xiaoyue Cai, et al. Oncol Lett. 2018 Sep;16(3):3642-3650. PMC6096065, F6
Pathway figure: Protein-protein interaction network of predicted target genes of hsa-miR-1
